MNXR203922: reaction in the MetaNetX namespace

Reaction: 3-alpha,5beta-dihydroxy-pravastatin / 3-alpha5beta6beta-trihydroxy pravastatin + 2 NADP(+) + 2 H2O = pravastatin + 2 O2 + 2 NADPH
Not balanced or not checked.
Compounds:
- 3-alpha,5beta-dihydroxy-pravastatin / 3-alpha5beta6beta-trihydroxy pravastatin (MNXM1581147; vmhM:35dhpvs), C23H34NaO9, charge -1, SMILES CCC(C)C(=O)OC1CC(O)C(O)=C2C=C([O-])C(C)C(CCC(O)CC(O)CC(=O)[O-])C21.[Na+]
- NADP(+) (MNXM5; chebi:58349), C21H25N7O17P3, charge -3, SMILES NC(=O)C1=CC=C[N+]([C@@H]2O[C@H](COP(=O)([O-])OP(=O)([O-])OC[C@H]3O[C@@H](N4C=NC5=C4N=CN=C5N)[C@H](OP(=O)([O-])[O-])[C@@H]3O)[C@@H](O)[C@H]2O)=C1
- H2O (WATER; mnx:WATER), H2O, charge 0, SMILES [H]O[H]
- pravastatin (MNXM680760; chebi:63660), C23H35O7, charge -1, SMILES CC[C@H](C)C(=O)O[C@H]1C[C@H](O)C=C2C=C[C@H](C)[C@H](CC[C@@H](O)C[C@@H](O)CC(=O)[O-])[C@H]21
- O2 (MNXM735438; chebi:15379), O2, charge 0, SMILES O=O
- NADPH (MNXM738702; chebi:57783), C21H26N7O17P3, charge -4, SMILES NC(=O)C1=CN([C@@H]2O[C@H](COP(=O)([O-])OP(=O)([O-])OC[C@H]3O[C@@H](N4C=NC5=C4N=CN=C5N)[C@H](OP(=O)([O-])[O-])[C@@H]3O)[C@@H](O)[C@H]2O)C=CC1

The same reaction in each source database:
- VMH 35DHPVShc: 2 O2 + h + 2 Nicotinamide adenine dinucleotide phosphate - reduced + pravastatin => 2 Water + 2 Nicotinamide adenine dinucleotide phosphate + 3-alpha,5beta-dihydroxy-pravastatin / 3-alpha5beta6beta-trihydroxy pravastatin
